Npr1 (natriuretic peptide receptor 1)
Rattus norvegicus, PhosphoSitePlus regulatory sites

Protein type: EC 4.6.1.2; Guanylyl cyclase; KINASE; Kinase, protein; Lyase; Membrane protein, integral; Nucleotide Metabolism - purine; Protein kinase, RGC; Protein kinase, dual-specificity (receptor); Receptor, misc.
UniProt: P18910

Modified sites with a known effect (2):
- S501 phosphorylation: QLEKELVsELWRVRW | function: receptor desensitization, induced; enzymatic activity, induced | PMID 22590601
- S515 phosphorylation: WEDLQPSsLERHLRS | function: receptor desensitization, altered; enzymatic activity, inhibited; protein conformation | PMID 20456499; 20977274
